Relations of Homo sapiens KIR2DL2 in Comparative Toxicogenomics Database, through Pathway Commons
Pathway Commons computed the links between genes from records about chemicals. Many just mean that two genes share a chemical or a treatment in the cited papers.

KIR2DL2 has its state changed by SLC28A1 [PMID 18945643, 19139132].
KIR2DL2 is affected by 5-azacytidine [PMID 18945643, 19394699]; Arsenic [PMID 18414638]; cadmium atom [PMID 24376830].
KIR2DL2 is in a complex with ETS1; RUNX1; SP1.